Pathway figure: Regulatory associations between protein-protein networks, based on the IPA Knowledge Base
Paper: Overexpression of carbonyl reductase 1 in ovarian cancer cells suppresses proliferation and activates the eIF2 signaling pathway. Yuka Kadonosawa, et al. Oncol Lett. 2024 Aug;28(2). PMC11177172, F5
Candidate Homo sapiens genes, from OCR of the figure and alias matching: TRIM25, FABP5, TARDBP, AHNAK, EIF1AX, SRP9, RPS9, RPS15, RPS15A, RPS12, RPS10, CP, HMGB1, CBR1, PCBD1

Caption: Regulatory associations between protein-protein networks, based on the IPA Knowledge Base. The top 35 of the 155 proteins whose expression correlated with that of CBR1 were extracted in the order of interaction network robustness and presented as a subnetwork. The red and green nodes indicate a positive or negative correlation with CBR1 expression, respectively. The node shapes denote enzymes (diamond), transporters (trapezoid), and other (cycle) proteins. Solid and dashed lines represent direct and indirect interactions, respectively. Nodes involved in eIF2 signaling are highlighted by cyan borders. CP: Canonical pathways
